Transcription factor: Hgf (hepatocyte growth factor)
Species: Mus musculus
Database: TRRUST v2
Content: regulatory links found by sentence-based text mining and checked by hand

Activated targets (1):
- Met (met proto-oncogene, receptor tyrosine kinase): PMID 10713700
